iMM1415: Heme Biosynthesis
Organism: Mus musculus
10 reactions and 8 genes.

1. 5 Aminolevulinate mitochondrial transport (5AOPtm)
   5-Amino-4-oxopentanoate [cytosol] <=> 5-Amino-4-oxopentanoate [mitochondria]
   MetaNetX MNXR95062

2. Fe(III) reduction (ascorbate) (FE3R2e)
   L-Ascorbate + 2 Iron (Fe3+) => Dehydroascorbate + 2 Fe2+ + 2 H+  (extracellular space)
   Genes: Cybrd1
   Rhea 15851, 15852; MetaNetX MNXR138349

3. Porphobilinogen synthase (PPBNGS), EC 4.2.1.24
   2 5-Amino-4-oxopentanoate => 2 H2O + H+ + Porphobilinogen  (cytosol)
   Genes: Alad or Alad
   Rhea 24064, 24066; KEGG R00036; MetaNetX MNXR103095

4. Hydroxymethylbilane synthase (HMBS), EC 2.5.1.61, 4.3.1.8
   H2O + 4 Porphobilinogen => Hydroxymethylbilane + 4 Ammonium  (cytosol)
   Genes: Hmbs
   Rhea 13187, 13186; KEGG R00084; MetaNetX MNXR100658

5. Uroporphyrinogen-III synthase (UPP3S), EC 4.2.1.75
   Hydroxymethylbilane => H2O + Uroporphyrinogen III  (cytosol)
   Genes: Uros
   Rhea 18966, 18968; KEGG R03165; MetaNetX MNXR105139

6. Uroporphyrinogen decarboxylase (uroporphyrinogen III) (UPPDC1), EC 4.1.1.37
   4 H+ + Uroporphyrinogen III => 4 CO2 + Coproporphyrinogen III  (cytosol)
   Genes: Urod
   Rhea 19868, 19865; KEGG R03197; MetaNetX MNXR105140

7. Coproporphyrinogen oxidase (O2 required) (CPPPGO), EC 1.3.3.3
   Coproporphyrinogen III + 2 H+ + O2 => 2 CO2 + 2 H2O + Protoporphyrinogen IX  (cytosol)
   Genes: Cpox
   Rhea 18257, 18258; KEGG R03220; MetaNetX MNXR96880

8. Protoporphyrinogen IX mitochondrial transport (PPPG9tm)
   Protoporphyrinogen IX [cytosol] <=> Protoporphyrinogen IX [mitochondria]
   MetaNetX MNXR103127

9. Protoporphyrinogen oxidase  mitochondrial (PPPGOm), EC 1.3.3.4
   3 O2 + 2 Protoporphyrinogen IX => 6 H2O + 2 Protoporphyrin  (mitochondria)
   Genes: Ppox
   MetaNetX MNXR103128

10. Ferrochelatase  mitochondrial (FCLTm), EC 4.99.1.1
   Fe2+ + Protoporphyrin => 2 H+ + Protoheme C34H30FeN4O4  (mitochondria)
   Genes: Fech or Fech
   Rhea 22585, 22586; KEGG R00310; MetaNetX MNXR99471

Genes: Cpox, Fech, Cybrd1, Hmbs, Ppox, Alad, Uros, Urod